Pathway figure: mTOR and cancer: many loops in one pathway
Paper: mTOR and cancer: many loops in one pathway. Alejo Efeyan, et al. Curr Opin Cell Biol. ;22(2):169-176. PMC2854285, F2a
Automatic matches of the figure's words to Homo sapiens gene names (unchecked): MAPK1, MAP2K1, RPTOR, MAPKAP1, AKT2, TSC2, MTOR, DEPTOR, MAP2K2, IRS2, MLST8, PIK3R3, IRS1, RICTOR, PDGFRB, RPS6KA6, RPS6KA1, IRS4, RPS6KA3, PIK3CB, PIK3CA, PIK3R6, AKT1, TSC1, RPS6KB1, MAPK3, PDGFRA, NRAS, RPS6KA5, PIK3R4, RPS6KA2, PIK3R5, KRAS, RPS6KA4, AKT3, RPS6KB2, PIK3CD, PIK3CG, HRAS

Caption: (A) S6K1 phosphorylation by mTORC1 triggers a number of feedback loops that negatively impact on PI3K signaling. S6K1 directly phosphorylates insulin receptor substrate 1 (IRS-1) at multiple sites, which leads a significant attenuation of insulin and and insulin-like growth factor effect at the cell membrane. S6K1 also inhibits PDGFR and the MEK/ERK signaling pathway through a not fully-understood mechanism. These 3 inhibitory loops ultimately dampen PI3K, Akt and mTORC1 activation and have likely evolved as a cellular response to buffer aberrant or excessive PI3K activity. (B) Deptor can have oncogenic and tumor suppressive properties. By blocking mTORC1 and mTORC2, Deptor inhibits protein synthesis, cell size increase and the proliferative and survival effects of Akt. However, under certain conditions, inhibition of mTORC1 by Deptor relieves the feedback inhibition from S6K1 to PI3K, boosting Akt activity. (C) The 2 most important tumor suppressors, namely Pten and p53, cooperate in the inhibition of mTORC1. p53 transactivates many negative regulators of mTORC1 (TSC2, AMPKβ1, Sestrin 1 and 2), which oppose Akt activity. Akt favors degradation of p53 by phosphorylating and stabilizing MDM2. Importantly, Pten and AMPK directly stabilize p53. Collectively, these interactions imply the existence of a coordinate regulation of mTOR signaling pathway by energy, nutrients, growth factors, oncogenic stress and DNA integrity.
